Ywhaz: innate immunity interactions
Curated in InnateDB. Organism: Mus musculus.

IL9R interacts with Ywhaz (physical association). two hybrid, PMID 10642536; anti tag coimmunoprecipitation, embryonic kidney cell line, PMID 10642536; pull down, embryonic kidney cell line, PMID 10642536
RPTOR interacts with Ywhaz (physical association). anti tag coimmunoprecipitation, kidney cell line, PMID 18439900; pull down, embryonic fibroblast cell line, PMID 18439900
TNFAIP3 interacts with Ywhaz (physical association). two hybrid, PMID 9299557
Ywhaz interacts with Rptor (physical association). pull down, embryonic fibroblast cell line, PMID 18439900
Ywhaz interacts with Sh3bp4 (physical association). two hybrid, PMID 19122209
Ywhaz physically interacts with Raf1 (physical interaction). anti tag coimmunoprecipitation, fibroblast, kidney, PMID 12801936